Tyrosine  Tryptophan  and Phenylalanine Metabolism in Salmonella enterica subsp. enterica serovar Typhimurium str. LT2
Subsystem of OptFlux repository model iRR1083, a genome-scale metabolic model of Salmonella enterica subsp. enterica serovar Typhimurium str. LT2. It holds 21 reactions and 26 genes.

- D Erythrose 4 phosphate + H2O + Phosphoenolpyruvate -> 2 Dehydro 3 deoxy D arabino heptonate 7 phosphate + Phosphate in the cytosol. 3 deoxy D arabino heptulosonate 7 phosphate synthetase (EC 4.1.2.15), encoded by aroF or aroG or aroH.
- 2 Dehydro 3 deoxy D arabino heptonate 7 phosphate -> 3 Dehydroquinate + Phosphate in the cytosol. 3 dehydroquinate synthase (EC 4.2.3.4), encoded by aroB.
- 3 Dehydroquinate <-> 3 Dehydroshikimate + H2O in the cytosol. 3 dehydroquinate dehydratase (EC 4.2.1.10), encoded by aroD.
- 3 Dehydroshikimate + H + Nicotinamide adenine dinucleotide phosphate reduced <-> NADP+ + Shikimate in the cytosol. shikimate dehydrogenase (EC 1.1.1.25), encoded by aroE or ydiB or STM3859.
- ATP + Shikimate -> ADP + H + Shikimate 5 phosphate in the cytosol. shikimate kinase (EC 2.7.1.71), encoded by aroK or aroL.
- Phosphoenolpyruvate + Shikimate 5 phosphate <-> 5 O 1 Carboxyvinyl 3 phosphoshikimate + Phosphate in the cytosol. 3 phosphoshikimate 1 carboxyvinyltransferase (EC 2.5.1.19), encoded by aroA.
- 5 O 1 Carboxyvinyl 3 phosphoshikimate -> Chorismate + Phosphate in the cytosol. chorismate synthase (EC 4.2.3.5), encoded by aroC.
- Chorismate + L Glutamine -> Anthranilate + L Glutamate + H + Pyruvate in the cytosol. anthranilate synthase (EC 4.1.3.27), encoded by trpD and trpE.
- Anthranilate + 5 Phospho alpha D ribose 1 diphosphate -> Diphosphate + N 5 Phospho D ribosyl anthranilate in the cytosol. anthranilate phosphoribosyltransferase (EC 2.4.2.18), encoded by trpD.
- N 5 Phospho D ribosyl anthranilate -> 1 2 Carboxyphenylamino 1 deoxy D ribulose 5 phosphate in the cytosol. phosphoribosylanthranilate isomerase irreversible (EC 5.3.1.24), encoded by trpC.
- 1 2 Carboxyphenylamino 1 deoxy D ribulose 5 phosphate + H -> C 3 Indolyl glycerol 3 phosphate + CO2 + H2O in the cytosol. indole 3 glycerol phosphate synthase (EC 4.1.1.48), encoded by trpC.
- C 3 Indolyl glycerol 3 phosphate -> Glyceraldehyde 3 phosphate + Indole in the cytosol. tryptophan synthase indoleglycerol phosphate (EC 4.2.1.20), encoded by trpB and trpA.
- Indole + L Serine -> H2O + L Tryptophan in the cytosol. tryptophan synthase indole (EC 4.2.1.20), encoded by trpB and trpA.
- ATP + tRNA Trp HOX + L Tryptophan -> AMP + Diphosphate + L Tryptophanyl tRNA Trp in the cytosol. Tryptophanyl tRNA synthetase (EC 6.1.1.2), encoded by trpS.
- 2 Oxoglutarate + L Phenylalanine <-> L Glutamate + Phenylpyruvate in the cytosol. phenylalanine transaminase (EC 2.6.1.58), encoded by tyrB or ilvE or aspC.
- 2 Oxoglutarate + L Tyrosine <-> 3 4 Hydroxyphenyl pyruvate + L Glutamate in the cytosol. tyrosine transaminase (EC 2.6.1.5), encoded by tyrB or aspC.
- Chorismate -> Prephenate in the cytosol. chorismate mutase (EC 5.4.99.5), encoded by pheA or tyrA.
- NAD+ + Prephenate -> 3 4 Hydroxyphenyl pyruvate + CO2 + Nicotinamide adenine dinucleotide reduced in the cytosol. prephenate dehydrogenase (EC 1.3.1.12), encoded by tyrA.
- H + Prephenate -> CO2 + H2O + Phenylpyruvate in the cytosol. prephenate dehydratase (EC 4.2.1.51), encoded by pheA.
- ATP + L Phenylalanine + tRNA Phe HOX -> AMP + L Phenylalanyl tRNA Phe + Diphosphate in the cytosol. Phenylalanyl tRNA synthetase (EC 6.1.1.20), encoded by pheT or pheS.
- ATP + tRNA Tyr HOX + L Tyrosine -> AMP + Diphosphate + L Tyrosyl tRNA Tyr in the cytosol. Tyrosyl tRNA synthetase (EC 6.1.1.1), encoded by tyrS.